# Unc-51-like kinase (ULK) family
Organism: Homo sapiens
Source: scConnect, family

Members (5):
1. STK36, ULK1, ULK2, ULK3, ULK4